A human signalling or metabolic network element (an asterisk marks a variant)

[Definition]
NRG -- ERBB3 -- ERBB2 -> PI3K -> PIP3 -> AKT -> MTOR

[Steps]
Step 1: NRG (NRG1, NRG2) binds ERBB3.
Step 2: ERBB3 binds ERBB2.
Step 3: ERBB2 activates PI3K (PIK3CA, PIK3CB, PIK3CD).
Step 4: PI3K leads to PIP3 (Phosphatidylinositol-3, 4, 5-trisphosphate).
Step 5: PIP3 activates AKT (AKT1, AKT2, AKT3).
Step 6: AKT activates MTOR.

[Metabolites]
- Phosphatidylinositol-3,4,5-trisphosphate (C05981)

[Genes]
- ERBB3; erb-b2 receptor tyrosine kinase 3 (GeneID 2065)
- ERBB2; erb-b2 receptor tyrosine kinase 2 (GeneID 2064)
- PIK3CA; phosphatidylinositol-4,5-bisphosphate 3-kinase catalytic subunit alpha (GeneID 5290)
- PIK3CB; phosphatidylinositol-4,5-bisphosphate 3-kinase catalytic subunit beta (GeneID 5291)
- PIK3CD; phosphatidylinositol-4,5-bisphosphate 3-kinase catalytic subunit delta (GeneID 5293)
- AKT1; AKT serine/threonine kinase 1 (GeneID 207)
- AKT2; AKT serine/threonine kinase 2 (GeneID 208)
- AKT3; AKT serine/threonine kinase 3 (GeneID 10000)
- MTOR; mechanistic target of rapamycin kinase (GeneID 2475)

Name of this network: NRG-ERBB2/ERBB3 pathway (P13K signaling)
KEGG network element N01875, Homo sapiens
Type: 

[References]
- Black LE et al. Mechanisms of Receptor Tyrosine-Protein Kinase ErbB-3 (ERBB3) Action in Human Neoplasia.
- Zhang C et al. Oncogenic Neuregulin 1 gene (NRG1) fusions in cancer: A potential new therapeutic opportunities.
